# High-throughput cluster 35
Organism: Saccharomyces cerevisiae S288C
Source: YHTP2008, clusters from affinity purification and mass spectrometry

Subunits:
1. EXO70
2. EXO84
3. SEC10
4. SEC15
5. SEC3
6. SEC5
7. SEC6
8. SEC8

Related known complex: Exocyst complex